UDP-N-acetyl-alpha-D-glucosamine biosynthesis in Albidiferax ferrireducens (strain ATCC BAA-621 / DSM 15236 / T118) (Rhodoferax ferrireducens)

Class: Nucleotide-sugar biosynthesis

Sub-pathway: N-acetyl-alpha-D-glucosamine 1-phosphate from alpha-D-glucosamine 6-phosphate (route II)
Step 2 of 2: Bifunctional protein GlmU, gene glmU (Rfer_1083), UniProt Q21ZH9, EC 2.7.7.23, 2.3.1.157
  alpha-D-glucosamine 1-phosphate + acetyl-CoA = N-acetyl-alpha-D-glucosamine 1-phosphate + CoA + H(+) [RHEA:13725]
  N-acetyl-alpha-D-glucosamine 1-phosphate + UTP + H(+) = UDP-N-acetyl-alpha-D-glucosamine + diphosphate [RHEA:13509]
  Cofactors: Mg(2+)
  Location: Cytoplasm
  Evidence for the pathway: by sequence model

Sub-pathway: UDP-N-acetyl-alpha-D-glucosamine from N-acetyl-alpha-D-glucosamine 1-phosphate
Step 1 of 1: Bifunctional protein GlmU, gene glmU (Rfer_1083), UniProt Q21ZH9, EC 2.7.7.23, 2.3.1.157
  alpha-D-glucosamine 1-phosphate + acetyl-CoA = N-acetyl-alpha-D-glucosamine 1-phosphate + CoA + H(+) [RHEA:13725]
  N-acetyl-alpha-D-glucosamine 1-phosphate + UTP + H(+) = UDP-N-acetyl-alpha-D-glucosamine + diphosphate [RHEA:13509]
  Cofactors: Mg(2+)
  Location: Cytoplasm
  Function: Catalyzes the last two sequential reactions in the de novo biosynthetic pathway for UDP-N-acetylglucosamine (UDP-GlcNAc). The C-terminal domain catalyzes the transfer of acetyl group from acetyl coenzyme A to glucosamine-1-phosphate (GlcN-1-P) to produce N-acetylglucosamine-1-phosphate (GlcNAc-1-P), which is converted into UDP-GlcNAc by the transfer of uridine 5-monophosphate (from uridine 5-triphosphate), a reaction catalyzed by the N-terminal domain.
  Evidence for the pathway: by sequence model
